2-(4-nitrophenyl)-4-(4-fluorophenyl)-5-(4-pyridinyl)-1H-imidazole
Homo sapiens, Comparative Toxicogenomics Database, MeSH C408604

2-(4-nitrophenyl)-4-(4-fluorophenyl)-5-(4-pyridinyl)-1H-imidazole results in increased expression of protein:
- CYP1A1 (PMID 15698582)

2-(4-nitrophenyl)-4-(4-fluorophenyl)-5-(4-pyridinyl)-1H-imidazole results in decreased expression of mRNA:
- TRPA1 (PMID 36847817)

Interactions in context:
- 2-(4-nitrophenyl)-4-(4-fluorophenyl)-5-(4-pyridinyl)-1H-imidazole inhibits the reaction [Arsenic Trioxide affects the localization of AIFM1 protein] (PMID 18412143)
- 2-(4-nitrophenyl)-4-(4-fluorophenyl)-5-(4-pyridinyl)-1H-imidazole inhibits the reaction [Arsenic Trioxide affects the localization of BAX protein] (PMID 18412143)
- 2-(4-nitrophenyl)-4-(4-fluorophenyl)-5-(4-pyridinyl)-1H-imidazole inhibits the reaction [Lapatinib results in increased expression of BAX protein] (PMID 29387217)
- 2-(4-nitrophenyl)-4-(4-fluorophenyl)-5-(4-pyridinyl)-1H-imidazole inhibits the reaction [Arsenic Trioxide results in increased phosphorylation of BCL2 protein] (PMID 18412143)
- 2-(4-nitrophenyl)-4-(4-fluorophenyl)-5-(4-pyridinyl)-1H-imidazole inhibits the reaction [Docetaxel results in increased phosphorylation of BCL2 protein] (PMID 14724571)
- 2-(4-nitrophenyl)-4-(4-fluorophenyl)-5-(4-pyridinyl)-1H-imidazole inhibits the reaction [Lapatinib results in increased cleavage of CASP3 protein] (PMID 29387217)
- 2-(4-nitrophenyl)-4-(4-fluorophenyl)-5-(4-pyridinyl)-1H-imidazole promotes the reaction [2-(2-amino-3-methoxyphenyl)-4H-1-benzopyran-4-one promotes the reaction [TNF protein results in increased cleavage of CASP3 protein]] (PMID 11299730)
- 2-(4-nitrophenyl)-4-(4-fluorophenyl)-5-(4-pyridinyl)-1H-imidazole inhibits the reaction [Fenretinide results in increased cleavage of CASP9 protein] (PMID 16407847)
- 2-(4-nitrophenyl)-4-(4-fluorophenyl)-5-(4-pyridinyl)-1H-imidazole inhibits the reaction [Lapatinib results in increased cleavage of CASP9 protein] (PMID 29387217)
- 2-(4-nitrophenyl)-4-(4-fluorophenyl)-5-(4-pyridinyl)-1H-imidazole promotes the reaction [sodium arsenite results in increased expression of FOS mRNA] (PMID 12547826)
- 2-(4-nitrophenyl)-4-(4-fluorophenyl)-5-(4-pyridinyl)-1H-imidazole inhibits the reaction [Fenretinide results in increased phosphorylation of HSPB1 protein] (PMID 16407847)
- 2-(4-nitrophenyl)-4-(4-fluorophenyl)-5-(4-pyridinyl)-1H-imidazole promotes the reaction [sodium arsenite results in increased phosphorylation of MAPK1 protein] (PMID 12547826)
- 2-(4-nitrophenyl)-4-(4-fluorophenyl)-5-(4-pyridinyl)-1H-imidazole promotes the reaction [sodium arsenite results in increased phosphorylation of MAPK3 protein] (PMID 12547826)
- 2-(4-nitrophenyl)-4-(4-fluorophenyl)-5-(4-pyridinyl)-1H-imidazole inhibits the reaction [coniferaldehyde results in increased expression of MUC5AC mRNA] (PMID 31944254)
- 2-(4-nitrophenyl)-4-(4-fluorophenyl)-5-(4-pyridinyl)-1H-imidazole inhibits the reaction [[Smoke results in increased abundance of Particulate Matter] which results in increased expression of MUC5AC mRNA] (PMID 31944254)
- 2-(4-nitrophenyl)-4-(4-fluorophenyl)-5-(4-pyridinyl)-1H-imidazole inhibits the reaction [Docetaxel results in increased cleavage of PARP1 protein] (PMID 14724571)
- 2-(4-nitrophenyl)-4-(4-fluorophenyl)-5-(4-pyridinyl)-1H-imidazole inhibits the reaction [Fenretinide results in increased cleavage of PARP1 protein] (PMID 16407847)
- 2-(4-nitrophenyl)-4-(4-fluorophenyl)-5-(4-pyridinyl)-1H-imidazole inhibits the reaction [Lapatinib results in increased cleavage of PARP1 protein] (PMID 29387217)
- 2-(4-nitrophenyl)-4-(4-fluorophenyl)-5-(4-pyridinyl)-1H-imidazole inhibits the reaction [PLD1 protein promotes the reaction [cobaltous chloride results in increased expression of PTGS2 protein]] (PMID 17640750)
- 2-(4-nitrophenyl)-4-(4-fluorophenyl)-5-(4-pyridinyl)-1H-imidazole inhibits the reaction [PLD2 protein promotes the reaction [cobaltous chloride results in increased expression of PTGS2 protein]] (PMID 17640750)

Effects on cell and tissue processes:
- 2-(4-nitrophenyl)-4-(4-fluorophenyl)-5-(4-pyridinyl)-1H-imidazole inhibits the reaction [Lapatinib results in increased apoptotic process], in Blood, Cell Line, Tumor (PMID 29387217)
- 2-(4-nitrophenyl)-4-(4-fluorophenyl)-5-(4-pyridinyl)-1H-imidazole promotes the reaction [2-(2-amino-3-methoxyphenyl)-4H-1-benzopyran-4-one promotes the reaction [TNF protein results in increased apoptotic process]], in U937 Cells (PMID 11299730)
- [2-(4-nitrophenyl)-4-(4-fluorophenyl)-5-(4-pyridinyl)-1H-imidazole results in decreased activity of MAPK1 protein] promotes the reaction [TNF protein results in increased apoptotic process], in U937 Cells (PMID 11299730)
- 2-(4-nitrophenyl)-4-(4-fluorophenyl)-5-(4-pyridinyl)-1H-imidazole inhibits the reaction [Lapatinib results in decreased cell population proliferation], in Blood, Cell Line, Tumor (PMID 29387217)
